Curated chemical-gene interactions, Comparative Toxicogenomics Database
Organism: Rattus norvegicus

The compound results in decreased activity of protein:
- Ephx1 (PMID 1500033)

Compound: Trichloroepoxypropane (MeSH D014239)
